Curated chemical-gene interactions, Comparative Toxicogenomics Database
Organism: Homo sapiens

Interactions in context:
- the compound inhibits the reaction [IL1B protein results in increased expression of CCL2 mRNA] (PMID 34537380)
- the compound inhibits the reaction [TNF protein results in increased expression of CCL2 mRNA] (PMID 34537380)
- the compound inhibits the reaction [TNF protein results in increased expression of CSF2 mRNA] (PMID 34537380)
- the compound inhibits the reaction [IL1B protein results in increased expression of IL6 mRNA] (PMID 34537380)
- the compound inhibits the reaction [IL1B protein results in increased expression of MMP1 mRNA] (PMID 34537380)
- the compound inhibits the reaction [IL1B protein results in increased expression of MMP3 mRNA] (PMID 34537380)
- the compound inhibits the reaction [TNF protein results in increased expression of MMP1 mRNA] (PMID 34537380)

Effects on cell and tissue processes:
- the compound results in increased cytoplasmic vesicle, in Hip, Fascia, Fibroblasts, Cells, Cultured, Cytoplasm (PMID 32331297)
- [the compound results in increased vesicle organization] which results in increased cytoplasmic vesicle, in Hip, Fascia, Fibroblasts, Cells, Cultured, Cytoplasm (PMID 32331297)
- iodopravadoline inhibits the reaction [the compound results in increased cytoplasmic vesicle], in Hip, Fascia, Fibroblasts, Cells, Cultured, Cytoplasm (PMID 32331297)
- iodopravadoline inhibits the reaction [[the compound results in increased vesicle organization] which results in increased cytoplasmic vesicle], in Hip, Fascia, Fibroblasts, Cells, Cultured, Cytoplasm (PMID 32331297)
- the compound affects hyaluronan metabolic process, in Hip, Fascia, Fibroblasts, Cells, Cultured, Cytoplasm (PMID 32331297)
- [the compound affects hyaluronan metabolic process] which affects the localization of Hyaluronic Acid, in Hip, Fascia, Fibroblasts, Cells, Cultured, Cytoplasm (PMID 32331297)
- iodopravadoline inhibits the reaction [[the compound affects hyaluronan metabolic process] which affects the localization of Hyaluronic Acid], in Hip, Fascia, Fibroblasts, Cells, Cultured, Cytoplasm (PMID 32331297)
- the compound results in increased vesicle organization, in Hip, Fascia, Fibroblasts, Cells, Cultured, Cytoplasm (PMID 32331297)
- iodopravadoline inhibits the reaction [the compound results in increased vesicle organization], in Hip, Fascia, Fibroblasts, Cells, Cultured, Cytoplasm (PMID 32331297)

Compound: HU 308 (MeSH C402416)
